Regulon: GguR regulon
Organism: Polaromonas sp. JS666
Source: RegPrecise 3
Regulator type: Transcription factor
Size: 11 genes in 2 operons
Method: comparative genomics reconstruction; positions are relative to the first gene's start codon
Biological process: Glucarate utilization; Galactarate utilization; Galacturonate utilization; Glucuronate utilization
Regulator family: GntR/Others
Regulator locus tag: Bpro_3110
Regulog: GguR - Comamonadaceae

Regulated operons:
- gguR. Site: AGGTTGTCTGATGACTG at -59 (score 4.6). Genes: gguR (Bpro_3110): Predicted D-glucarate or D-galactorate utilization regulator, GntR family.
- udh-uxuL1-uxuP-uxuQ-uxuM-garD-garL-garR-tctC1-aldE. Site: CAGTCATCAGACAACCT at -97 (score 4.6). Genes: udh (Bpro_3109): Uronate dehydrogenase (EC 1.1.1.203); uxuL1 (Bpro_3108): Predicted glucuronolactone/galactarolactone lactonase; uxuP (Bpro_3107): Predicted glucuronate /galacturonate TRAP-type transporter, periplasmic component; uxuQ (Bpro_3106): Predicted glucuronate /galacturonate TRAP-type transporter, small permease component; uxuM (Bpro_3105): Predicted glucuronate /galacturonate TRAP-type transporter, large permease component; garD (Bpro_3104): D-galactarate dehydratase (EC 4.2.1.42); garL (Bpro_3103): 2-dehydro-3-deoxyglucarate aldolase (EC 4.1.2.20); garR (Bpro_3102): 2-hydroxy-3-oxopropionate reductase (EC 1.1.1.60); tctC1 (Bpro_3101): Tripartite tricarboxylate transporter family receptor, putative transporter for uronates; aldE (Bpro_3100): Aldose 1-epimerase (EC 5.1.3.3).
